One subsystem of iSF_1195, a genome-scale metabolic model of Shigella flexneri 2a str. 301: 14 reactions and 14 genes.

1. D-serine dehydrogenase
   NADP+ + D-Serine <=> 2-Aminomalonate semialdehyde + H+ + NADPH  (cytosol)
   Genes: ydfG

2. L-serine dehydrogenase, EC 1.1.1.276
   NADP+ + L-Serine <=> 2-Aminomalonate semialdehyde + H+ + NADPH  (cytosol)
   Genes: ydfG

3. Glycerate kinase, EC 2.7.1.31, 2.7.1.165
   ATP + (R)-Glycerate => D-Glycerate 2-phosphate + ADP + H+  (cytosol)
   Genes: yhaD

4. N-methyltryptophan oxidase, EC 1.5.3.2
   N-Methyltryptophan + H2O + O2 => Formaldehyde + Hydrogen peroxide + L-Tryptophan  (cytosol)
   Genes: solA

5. Phosphoglycerate dehydrogenase, EC 1.1.1.95
   3-Phospho-D-glycerate + NAD+ => 3-Phosphohydroxypyruvate + H+ + NADH  (cytosol)
   Genes: serA

6. Phosphoserine transaminase, EC 2.6.1.52
   3-Phosphohydroxypyruvate + L-Glutamate => 2-Oxoglutarate + O-Phospho-L-serine  (cytosol)
   Genes: serC

7. Phosphoserine phosphatase (L-serine), EC 3.1.3.3
   H2O + O-Phospho-L-serine => Phosphate + L-Serine  (cytosol)
   Genes: serB

8. Glycine hydroxymethyltransferase, reversible, EC 2.1.2.1
   L-Serine + 5,6,7,8-Tetrahydrofolate <=> Glycine + H2O + 5,10-Methylenetetrahydrofolate  (cytosol)
   Genes: glyA

9. Glycine C-acetyltransferase, EC 2.3.1.29, 2.3.1.37
   Acetyl-CoA + Glycine <=> L-2-Amino-3-oxobutanoate + CoA  (cytosol)
   Genes: kbl

10. L-serine deaminase, EC 4.3.1.15, 4.3.1.19, 4.3.1.17
   L-Serine => Ammonium + Pyruvate  (cytosol)
   Genes: sdaB or sdaA or sdaA or tnaA

11. Phospho-L-serine phosphatase (periplasmic), EC 3.1.3.3
   H2O + O-Phospho-L-serine => Phosphate + L-Serine  (periplasm)
   Genes: aphA

12. Sarcosine oxidase, EC 1.5.3.1
   H2O + O2 + Sarcosine => Formaldehyde + Glycine + Hydrogen peroxide  (cytosol)
   Genes: solA

13. D-serine deaminase, EC 4.3.1.18
   D-Serine => Ammonium + Pyruvate  (cytosol)
   Genes: dsdA

14. L-threonine dehydrogenase, EC 1.1.1.103
   NAD+ + L-Threonine => L-2-Amino-3-oxobutanoate + H+ + NADH  (cytosol)
   Genes: tdh

Genes: ydfG, glyA, kbl, yhaD, solA, serA, serC, serB, aphA, dsdA, sdaB, sdaA, tnaA, tdh

Subsystem: Glycine and Serine Metabolism